Histidine metabolism in Escherichia coli O157:H7 str. EC4115
Subsystem of iECH74115_1262, a genome-scale metabolic model of Escherichia coli O157:H7 str. EC4115. It holds 1 reaction.

1. Urocanase (URCN), EC 4.2.1.49
   H2O + Urocanate => 4-Imidazolone-5-propanoate  (cytosol) Closed in the default model.